superpathway of L-cysteine biosynthesis (mammalian)

7 reactions in ModelSEED biochemistry, ordered through shared intermediates.

1. ATP:L-methionine S-adenosyltransferase (rxn00126): H2O + ATP + L-Methionine => Phosphate + PPi + S-Adenosyl-L-methionine. EC 2.5.1.6
2. S-Adenosyl-L-homocysteine hydrolase (rxn00141): H2O + S-Adenosyl-homocysteine <=> Homocysteine + Adenosine. EC 3.3.1.1; dG'0 8.3 +/- 0.0 kcal/mol (openTECR)
3. L-serine hydro-lyase (adding homocysteine; L-cystathionine-forming) (rxn15167): L-Serine + Homocysteine <=> H2O + L-Cystathionine. EC 4.2.1.22; dG'0 -6.2 +/- 0.7 kcal/mol (eQuilibrator)
4. L-cystathionine cysteine-lyase (rxn39917): L-Cystathionine <=> L-Cysteine + 2-Aminobut-2-enoate
5. unnamed reaction (rxn47659): 2-Aminobut-2-enoate => 2-iminobutanoate
6. RXN-7605.c (rxn24326): S-Adenosyl-L-methionine + Demethylated-methyl-acceptors <=> S-Adenosyl-homocysteine + Methylated-methyl-acceptors. EC 2.1.1.-
7. unnamed reaction (rxn43798): NH3 + 2-Oxobutyrate => H2O + 2-iminobutanoate. EC 3.5.99.10

Classes: L-methionine Degradation; L-cysteine Biosynthesis; Proteinogenic Amino Acid Biosynthesis; Amino Acid Biosynthesis; Proteinogenic Amino Acid Degradation; Amino Acid Degradation; Degradation/Utilization/Assimilation

Contained in: superpathway of L-methionine salvage and degradation

Contains: L-cysteine biosynthesis III (from L-homocysteine); L-methionine degradation I (to L-homocysteine); S-adenosyl-L-methionine biosynthesis